Automatic matches of the figure's words to Homo sapiens gene names (unchecked): FAS, BAX, BID, TOP1, BCL2

Caption: The extrinsic and intrinsic apoptotic pathway regulated by Par-4 is illustrated. The extrinsic cell death is initiated by the ligation of death-inducing ligands (TNFα, FasL, and TRAIL) to their cognate receptors (TNF receptor, Fas receptor, and death receptors-DR4/DR5). The ligation recruits adaptor proteins and pro-caspases, leading to the assembly of the DISC and the activation of caspase signaling cascade. The intrinsic pathway is characterized by permeabilization and depolarization of the mitochondrial membrane, leading to the release of apoptogenic factors such as cytochrome c, AIF, Smac/DIABLO, etc. Once released, these factors activate caspase signaling cascade and orchestrate the cell death process. Apoptosis is highly regulated by a variety of pro-apoptotic and anti-apoptotic proteins. The members of the Bcl-2 family of proteins are the central regulators of the intrinsic apoptotic pathway. Bcl-2 family proteins composed of both pro-apoptotic (e.g., Bad, Bid, Bax, Bak, Bcl-Xs, Bim, etc.) and anti-apoptotic (e.g., Bcl-2, Bcl-xL, Mcl-1, etc.) members. The balance between these two family members determines whether or not a cell will undergo apoptosis. tBid, truncated Bid; MMP, mitochondrial membrane permeabilization; DISC, death-inducing signaling complex.
Paper: Prostate apoptosis response-4 and tumor suppression: it’s not just about apoptosis anymore. Anees Rahman Cheratta, et al. Cell Death Dis. 2021 Jan;12(1):47. PMC7790818, F3
Pathway figure: Prostate apoptosis response-4 and tumor suppression: it’s not just about apoptosis anymore
